Working model of immunoception in neuroinflammation
A GDF-15–GFRAL axis controls autoimmune T cell responses during neuroinflammation. Jana K. Sonner, et al. Nat Immunol. 2026 Jan 15;27(3). PMC12956584, F7

High levels of GDF-15, released in response to pregnancy or in response to therapeutic delivery, or secreted from the inflamed tissue during neuroinflammation, are sensed by GFRAL-expressing neurons in the brainstem. Activation of a polysynaptic pathway downstream of GFRAL+ neurons stimulates β-adrenergic signaling in the spleen. As a consequence, TH+ neurons release NE and activate β2-adrenergic receptors (ADRB2) on CD4+ T cells, which dampens surface expression of the integrin LFA-1 and reduces activation and proliferation. This modulation of autoreactive T cells prevents transmigration to the CNS, thereby limiting neuroinflammation

Automatic matches of the figure's words to Homo sapiens gene names (unchecked): GFRAL, TH, ADRB2, CD4
Automatic matches of the figure's words to Mus musculus gene names (unchecked): Gdf15, Gfral, Th, Adrb2, Cd4
